pathway: Clustering-based subsystems

ModelSEED model template for human. Each reaction is followed by the functional roles that bring it into a model.

H2O + Methanamine => NH3 + Formaldehyde + 2 H+ (rxn00431; conditional)
  requires: Methylamine dehydrogenase heavy chain precursor (EC 1.4.99.3) OR Methylamine dehydrogenase light chain precursor (EC 1.4.99.3)
Pyrroloquinoline-quinone + Methanol => Formaldehyde + PQQH2 (rxn00847; conditional)
  requires: Methanol dehydrogenase large subunit protein (EC 1.1.99.8)
Acetyl-CoA + Maltose => CoA + Acetyl-maltose (rxn01133; conditional)
  requires: Maltose O-acetyltransferase (EC 2.3.1.79)
H+ + Tartrate => CO2 + Glycerate (rxn01285; conditional)
  requires: Tartrate decarboxylase (EC 4.1.1.73) AND D-malic enzyme (EC 1.1.1.83)
Isopentenyldiphosphate + Farnesyldiphosphate => PPi + trans,trans,cis-Geranylgeranyl diphosphate (rxn03843; conditional)
  requires: Undecaprenyl diphosphate synthase (EC 2.5.1.31)
4-methyl-3-hydroxy-hexanoyl-ACP <=> H2O + 4-methyl-trans-hex-2-enoyl-ACP (rxn05361; conditional)
  requires: (3R)-hydroxymyristoyl-[acyl carrier protein] dehydratase (EC 4.2.1.-)
6-methyl-3-hydroxy-octanoyl-ACP <=> H2O + 6-methyl-trans-oct-2-enoyl-ACP (rxn05365; conditional)
  requires: (3R)-hydroxymyristoyl-[acyl carrier protein] dehydratase (EC 4.2.1.-)
8-methyl-3-hydroxy-decanoyl-ACP <=> H2O + 8-methyl-trans-dec-2-enoyl-ACP (rxn05369; conditional)
  requires: (3R)-hydroxymyristoyl-[acyl carrier protein] dehydratase (EC 4.2.1.-)
10-methyl-3-hydroxy-dodecanoyl-ACP <=> H2O + 10-methyl-trans-dodec-2-enoyl-ACP (rxn05373; conditional)
  requires: (3R)-hydroxymyristoyl-[acyl carrier protein] dehydratase (EC 4.2.1.-)
12-methyl-3-hydroxy-tetra-decanoyl-ACP <=> H2O + 12-methyl-trans-tetra-dec-2-enoyl-ACP (rxn05377; conditional)
  requires: (3R)-hydroxymyristoyl-[acyl carrier protein] dehydratase (EC 4.2.1.-)
14-methyl-3-hydroxy-hexa-decanoyl-ACP <=> H2O + 14-methyl-trans-hexa-dec-2-enoyl-ACP (rxn05381; conditional)
  requires: (3R)-hydroxymyristoyl-[acyl carrier protein] dehydratase (EC 4.2.1.-)
5-methyl-3-hydroxy-hexanoyl-ACP <=> H2O + 5-methyl-trans-hex-2-enoyl-ACP (rxn05386; conditional)
  requires: (3R)-hydroxymyristoyl-[acyl carrier protein] dehydratase (EC 4.2.1.-)
7-methyl-3-hydroxy-octanoyl-ACP <=> H2O + 7-methyl-trans-oct-2-enoyl-ACP (rxn05390; conditional)
  requires: (3R)-hydroxymyristoyl-[acyl carrier protein] dehydratase (EC 4.2.1.-)
9-methyl-3-hydroxy-decanoyl-ACP <=> H2O + 9-methyl-trans-dec-2-enoyl-ACP (rxn05394; conditional)
  requires: (3R)-hydroxymyristoyl-[acyl carrier protein] dehydratase (EC 4.2.1.-)
11-methyl-3-hydroxy-dodecanoyl-ACP <=> H2O + 11-methyl-trans-dodec-2-enoyl-ACP (rxn05398; conditional)
  requires: (3R)-hydroxymyristoyl-[acyl carrier protein] dehydratase (EC 4.2.1.-)
13-methyl-3-hydroxy-tetra-decanoyl-ACP <=> H2O + 13-methyl-trans-tetra-dec-2-enoyl-ACP (rxn05402; conditional)
  requires: (3R)-hydroxymyristoyl-[acyl carrier protein] dehydratase (EC 4.2.1.-)
15-methyl-3-hydroxy-hexa-decanoyl-ACP <=> H2O + 15-methyl-trans-hexa-dec-2-enoyl-ACP (rxn05406; conditional)
  requires: (3R)-hydroxymyristoyl-[acyl carrier protein] dehydratase (EC 4.2.1.-)
4-methyl-3-hydroxy-pentanoyl-ACP <=> H2O + 4-methyl-trans-pent-2-enoyl-ACP (rxn05411; conditional)
  requires: (3R)-hydroxymyristoyl-[acyl carrier protein] dehydratase (EC 4.2.1.-)
6-methyl-3-hydroxy-heptanoyl-ACP <=> H2O + 6-methyl-trans-hept-2-enoyl-ACP (rxn05415; conditional)
  requires: (3R)-hydroxymyristoyl-[acyl carrier protein] dehydratase (EC 4.2.1.-)
8-methyl-3-hydroxy-nonanoyl-ACP <=> H2O + 8-methyl-trans-non-2-enoyl-ACP (rxn05419; conditional)
  requires: (3R)-hydroxymyristoyl-[acyl carrier protein] dehydratase (EC 4.2.1.-)
10-methyl-3-hydroxy-undecanoyl-ACP <=> H2O + 10-methyl-trans-undec-2-enoyl-ACP (rxn05423; conditional)
  requires: (3R)-hydroxymyristoyl-[acyl carrier protein] dehydratase (EC 4.2.1.-)
12-methyl-3-hydroxy-tridecanoyl-ACP <=> H2O + 12-methyl-trans-tridec-2-enoyl-ACP (rxn05427; conditional)
  requires: (3R)-hydroxymyristoyl-[acyl carrier protein] dehydratase (EC 4.2.1.-)
14-methyl-3-hydroxy-pentadecanoyl-ACP <=> H2O + 14-methyl-trans-pentadec-2-enoyl-ACP (rxn05431; conditional)
  requires: (3R)-hydroxymyristoyl-[acyl carrier protein] dehydratase (EC 4.2.1.-)
3-Hydroxyoctodecanoyl-ACP <=> H2O + trans-Octodec-2-enoyl-ACP (rxn05462; conditional)
  requires: (3R)-hydroxymyristoyl-[acyl carrier protein] dehydratase (EC 4.2.1.-)
Glycine [outside] + H+ [outside] <=> Glycine [inside] + H+ [inside] (rxn05582; conditional)
  requires: Choline-glycine betaine transporter OR D-serine/D-alanine/glycine transporter OR D-alanine glycine permease DagA OR Putative alanine/glycine transport protein
Succinate [outside] + H+ [outside] <=> Succinate [inside] + H+ [inside] (rxn05654; conditional)
  requires: TRAP-type C4-dicarboxylate transport system, periplasmic component OR Anaerobic C4-dicarboxylate transporter DcuB OR C4-dicarboxylate transport protein OR C4-dicarboxylate transporter DcuC (TC 2.A.61.1.1)
H2O + FAD + D-Alanine <=> NH3 + Pyruvate + FADH2 (rxn08291; conditional)
  requires: D-amino acid dehydrogenase small subunit (EC 1.4.99.1)
H2O + Glycerophosphoglycerol => H+ + Glycerol-3-phosphate + Glycerol (rxn08669; conditional)
  requires: Glycerophosphoryl diester phosphodiesterase (EC 3.1.4.46) OR Glycerophosphoryl diester phosphodiesterase, periplasmic (EC 3.1.4.46)
Glycerol-3-phosphate + Dodecanoyl-ACP => ACP + 1-dodecanoyl-sn-glycerol 3-phosphate (rxn08546; conditional)
  requires: Glycerol-3-phosphate acyltransferase (EC 2.3.1.15) OR (Acyl-phosphate:glycerol-3-phosphate O-acyltransferase PlsY AND Phosphate:acyl-ACP acyltransferase PlsX)
H+ [inside] + 2 Cytochrome c3+ [inside] + mql7 [inside] <=> 3 H+ [outside] + 2 Cytochrome c2+ [inside] + Menaquinone 7 [inside] (rxn10044; conditional)
  requires: Menaquinone-cytochrome c reductase, cytochrome B subunit AND Menaquinone-cytochrome C reductase iron-sulfur subunit AND Menaquinone-cytochrome C oxidoreductase, cytochrome C subunit
2 PPi + Dehydrosqualene => 2 Farnesyldiphosphate (rxn11684; conditional)
  requires: Dehydrosqualene synthase (EC 2.5.1.-)
O2 + 2-Octaprenyl-6-methoxyphenol => H2O + 2-Octaprenyl-6-methoxy-1,4-benzoquinone (rxn12224; conditional)
  requires: 2-octaprenyl-6-methoxyphenol hydroxylase (EC 1.14.13.-) OR Ubiquinone biosynthesis monooxgenase COQ6 (EC 1.14.13.-)
H2O [inside] + ATP [inside] + Putrescine [outside] => ADP [inside] + Phosphate [inside] + H+ [inside] + Putrescine [inside] (rxn05163; conditional)
  requires: Putrescine transport ATP-binding protein PotA (TC 3.A.1.11.1) AND Putrescine transport system permease protein potH (TC 3.A.1.11.2) AND Putrescine transport system permease protein potI (TC 3.A.1.11.2) AND Spermidine Putrescine ABC transporter permease component potC (TC_3.A.1.11.1) AND Spermidine Putrescine ABC transporter permease component PotB (TC 3.A.1.11.1) AND Putrescine transport ATP-binding protein potG (TC 3.A.1.11.2) AND ABC transporter, periplasmic spermidine putrescine-binding protein PotD (TC 3.A.1.11.1)
H2O [inside] + ATP [inside] + Putrescine [outside] => ADP [inside] + Phosphate [inside] + H+ [inside] + Putrescine [inside] (rxn05163; conditional)
  requires: spermidine/putrescine ABC transporter permease protein
H2O [inside] + ATP [inside] + Spermidine [outside] => ADP [inside] + Phosphate [inside] + H+ [inside] + Spermidine [inside] (rxn05175; conditional)
  requires: Putrescine transport ATP-binding protein PotA (TC 3.A.1.11.1) AND Putrescine transport system permease protein potH (TC 3.A.1.11.2) AND Putrescine transport system permease protein potI (TC 3.A.1.11.2) AND Spermidine Putrescine ABC transporter permease component potC (TC_3.A.1.11.1) AND Spermidine Putrescine ABC transporter permease component PotB (TC 3.A.1.11.1) AND Putrescine transport ATP-binding protein potG (TC 3.A.1.11.2) AND ABC transporter, periplasmic spermidine putrescine-binding protein PotD (TC 3.A.1.11.1)
H2O [inside] + ATP [inside] + Spermidine [outside] => ADP [inside] + Phosphate [inside] + H+ [inside] + Spermidine [inside] (rxn05175; conditional)
  requires: spermidine/putrescine ABC transporter permease protein
H+ [outside] + HYXN [outside] <=> H+ [inside] + HYXN [inside] (rxn05201; conditional)
  requires: Xanthine/uracil/thiamine/ascorbate permease family protein
H2O [inside] + ATP [inside] + Cu2+ [inside] => ADP [inside] + Phosphate [inside] + Cu2+ [outside] + H+ [inside] (rxn05528; conditional)
  requires: Copper-translocating P-type ATPase (EC 3.6.3.4)
H2O [inside] + ATP [inside] + Cu2+ [outside] => ADP [inside] + Phosphate [inside] + Cu2+ [inside] + H+ [inside] (rxn10481; conditional)
  requires: Copper-translocating P-type ATPase (EC 3.6.3.4)
H2O [inside] + ATP [inside] + Fe+2 [outside] => ADP [inside] + Phosphate [inside] + H+ [inside] + Fe+2 [inside] (rxn05555; conditional)
  requires: Similar to ferrous iron transporter protein B OR Ferrous iron transport protein B
H+ [outside] + Fumarate [outside] <=> H+ [inside] + Fumarate [inside] (rxn05561; conditional)
  requires: TRAP-type C4-dicarboxylate transport system, periplasmic component OR Anaerobic C4-dicarboxylate transporter DcuB OR C4-dicarboxylate transport protein OR C4-dicarboxylate transporter DcuC (TC 2.A.61.1.1)
H+ [outside] + BET [outside] <=> H+ [inside] + BET [inside] (rxn05579; conditional)
  requires: Choline-glycine betaine transporter OR Glycine betaine transporter OpuD
H+ [outside] + K+ [inside] <=> H+ [inside] + K+ [outside] (rxn05596; conditional)
  requires: Trk system potassium uptake protein TrkG OR Potassium uptake protein, integral membrane component, KtrB OR Potassium uptake protein, integral membrane component, KtrD OR Potassium uptake protein TrkH OR potassium uptake OR Trk system potassium uptake protein trkA OR Potassium uptake protein, integral membrane component, KtrA
Glycerol-3-phosphate + Myristoyl-ACP => ACP + 1-tetradecanoyl-sn-glycerol 3-phosphate (rxn08547; conditional)
  requires: Glycerol-3-phosphate acyltransferase (EC 2.3.1.15) OR (Acyl-phosphate:glycerol-3-phosphate O-acyltransferase PlsY AND Phosphate:acyl-ACP acyltransferase PlsX)
Glycerol-3-phosphate + Myristoyl-CoA => CoA + 1-tetradecanoyl-sn-glycerol 3-phosphate (rxn10203; conditional)
  requires: Glycerol-3-phosphate acyltransferase (EC 2.3.1.15) OR (Acyl-phosphate:glycerol-3-phosphate O-acyltransferase PlsY AND Phosphate:acyl-ACP acyltransferase PlsX)
2 H+ + Glycerol-3-phosphate + Tetradecenoyl-ACP => ACP + 1-tetradec-7-enoyl-sn-glycerol 3-phosphate (rxn08548; conditional)
  requires: Glycerol-3-phosphate acyltransferase (EC 2.3.1.15) OR (Acyl-phosphate:glycerol-3-phosphate O-acyltransferase PlsY AND Phosphate:acyl-ACP acyltransferase PlsX)
2 H+ + Glycerol-3-phosphate + Palmitoyl-ACP => ACP + 1-hexadecanoyl-sn-glycerol 3-phosphate (rxn08549; conditional)
  requires: Glycerol-3-phosphate acyltransferase (EC 2.3.1.15) OR (Acyl-phosphate:glycerol-3-phosphate O-acyltransferase PlsY AND Phosphate:acyl-ACP acyltransferase PlsX)
2 H+ + Glycerol-3-phosphate + Hexadecenoyl-ACP => ACP + 1-hexadec-9-enoyl-sn-glycerol 3-phosphate (rxn08550; conditional)
  requires: Glycerol-3-phosphate acyltransferase (EC 2.3.1.15) OR (Acyl-phosphate:glycerol-3-phosphate O-acyltransferase PlsY AND Phosphate:acyl-ACP acyltransferase PlsX)
H+ + Glycerol-3-phosphate + Octadecanoyl-ACP => ACP + 1-octadecanoyl-sn-glycerol 3-phosphate (rxn08551; conditional)
  requires: Glycerol-3-phosphate acyltransferase (EC 2.3.1.15) OR (Acyl-phosphate:glycerol-3-phosphate O-acyltransferase PlsY AND Phosphate:acyl-ACP acyltransferase PlsX)
Glycerol-3-phosphate + strcoa => CoA + 1-octadecanoyl-sn-glycerol 3-phosphate (rxn10204; conditional)
  requires: Glycerol-3-phosphate acyltransferase (EC 2.3.1.15) OR (Acyl-phosphate:glycerol-3-phosphate O-acyltransferase PlsY AND Phosphate:acyl-ACP acyltransferase PlsX)
2 H+ + Glycerol-3-phosphate + Octadecenoyl-ACP => ACP + 1-octadec-11-enoyl-sn-glycerol 3-phosphate (rxn08552; conditional)
  requires: Glycerol-3-phosphate acyltransferase (EC 2.3.1.15) OR (Acyl-phosphate:glycerol-3-phosphate O-acyltransferase PlsY AND Phosphate:acyl-ACP acyltransferase PlsX)
0.5 O2 [inside] + 2.5 H+ [inside] + Ubiquinol-8 [inside] => H2O [inside] + 2.5 H+ [outside] + Ubiquinone-8 [inside] (rxn10113; conditional)
  requires: Cytochrome O ubiquinol oxidase subunit II (EC 1.10.3.-) OR Cytochrome O ubiquinol oxidase subunit III (EC 1.10.3.-) OR Cytochrome O ubiquinol oxidase subunit IV (EC 1.10.3.-) OR Cytochrome O ubiquinol oxidase subunit I (EC 1.10.3.-) OR (Cytochrome d ubiquinol oxidase subunit II (EC 1.10.3.-) AND Cytochrome d ubiquinol oxidase subunit I (EC 1.10.3.-)) OR (Putative succinate dehydrogenase cytochrome b subunit AND Succinate dehydrogenase cytochrome b560 subunit AND Succinate dehydrogenase cytochrome b558 subunit AND Succinate dehydrogenase cytochrome b subunit AND Succinate dehydrogenase cytochrome b-556 subunit) OR (Ubiquinol-cytochrome-c reductase complex core protein 2, mitochondrial precursor (EC 1.10.2.2) AND Ubiquinol-cytochrome C reductase complex 6.4 kDa protein (EC 1.10.2.2) AND Ubiquinol-cytochrome C reductase complex 8.5 kDa protein (EC 1.10.2.2) AND Ubiquinol-cytochrome C reductase complex 7.2 kDa protein (EC 1.10.2.2) AND Ubiquinol-cytochrome C reductase complex 6.3 kDa protein (EC 1.10.2.2) AND Ubiquinol-cytochrome C reductase complex 14 kDa protein (EC 1.10.2.2) AND Ubiquinol-cytochrome C reductase iron-sulfur subunit (EC 1.10.2.2) AND Ubiquinol--cytochrome c reductase, cytochrome B subunit (EC 1.10.2.2) AND Ubiquinol-cytochrome C reductase complex core protein I, mitochondrial precursor (EC 1.10.2.2) AND Ubiquinol-cytochrome C reductase complex 11 kDa protein, mitochondrial precursor (EC 1.10.2.2)) OR (quinol oxidase polypeptide IV QoxD (EC:1.9.3.-) AND quinol oxidase polypeptide III QoxC (EC:1.9.3.-) AND quinol oxidase polypeptide I QoxB (EC:1.9.3.-) AND Transport ATP-binding protein CydC AND quinol oxidase polypeptide II QoxA (EC:1.9.3.-) AND Transport ATP-binding protein CydD)
NADH [inside] + 4.5 H+ [inside] + Ubiquinone-8 [inside] <=> NAD [inside] + 3.5 H+ [outside] + Ubiquinol-8 [inside] (rxn10122; conditional)
  requires: (NADH-quinone oxidoreductase subunit 15 (EC 1.6.99.5) AND NADH-quinone oxidoreductase chain F 2 (EC 1.6.99.5)) OR NADH oxidase (EC 1.6.99.3) OR (NAD(P)H-quinone oxidoreductase chain K (EC 1.6.5.2) AND NAD(P)H-quinone oxidoreductase subunit 3 (EC 1.6.5.2) AND NAD(P)H-quinone oxidoreductase chain 5 (EC 1.6.5.2) AND NAD(P)H-quinone oxidoreductase chain J (EC 1.6.5.2) AND NAD(P)H-quinone oxidoreductase chain H (EC 1.6.5.2) AND NAD(P)H-quinone oxidoreductase chain I (EC 1.6.5.2)) OR (NADH-ubiquinone oxidoreductase chain C (EC 1.6.5.3) AND NADH-ubiquinone oxidoreductase chain M (EC 1.6.5.3) AND NADH ubiquinone oxidoreductase chain A (EC 1.6.5.3) AND NADH-ubiquinone oxidoreductase chain H (EC 1.6.5.3) AND NADH-ubiquinone oxidoreductase chain D (EC 1.6.5.3) AND NADH-ubiquinone oxidoreductase chain F (EC 1.6.5.3) AND NADH-ubiquinone oxidoreductase chain B (EC 1.6.5.3) AND NADH-ubiquinone oxidoreductase chain J (EC 1.6.5.3) AND NADH-ubiquinone oxidoreductase chain K (EC 1.6.5.3) AND NADH-ubiquinone oxidoreductase chain N (EC 1.6.5.3) AND NADH-ubiquinone oxidoreductase chain I (EC 1.6.5.3) AND NADH-ubiquinone oxidoreductase chain E (EC 1.6.5.3) AND NADH-ubiquinone oxidoreductase chain L (EC 1.6.5.3) AND NADH-ubiquinone oxidoreductase chain G (EC 1.6.5.3))
H+ + Glycerol-3-phosphate + Palmitoyl-CoA => CoA + 1-hexadecanoyl-sn-glycerol 3-phosphate (rxn10202; conditional)
  requires: Glycerol-3-phosphate acyltransferase (EC 2.3.1.15) OR (Acyl-phosphate:glycerol-3-phosphate O-acyltransferase PlsY AND Phosphate:acyl-ACP acyltransferase PlsX)
Glycerol-3-phosphate + fa11coa => CoA + 1-isoheptadecanoyl-sn-glycerol 3-phosphate (rxn10205; conditional)
  requires: Glycerol-3-phosphate acyltransferase (EC 2.3.1.15) OR (Acyl-phosphate:glycerol-3-phosphate O-acyltransferase PlsY AND Phosphate:acyl-ACP acyltransferase PlsX)
Glycerol-3-phosphate + fa12coa => CoA + 1-anteisoheptadecanoyl-sn-glycerol 3-phosphate (rxn10206; conditional)
  requires: Glycerol-3-phosphate acyltransferase (EC 2.3.1.15) OR (Acyl-phosphate:glycerol-3-phosphate O-acyltransferase PlsY AND Phosphate:acyl-ACP acyltransferase PlsX)
Glycerol-3-phosphate + fa1coa => CoA + 1-isotetradecanoyl-sn-glycerol 3-phosphate (rxn10207; conditional)
  requires: Glycerol-3-phosphate acyltransferase (EC 2.3.1.15) OR (Acyl-phosphate:glycerol-3-phosphate O-acyltransferase PlsY AND Phosphate:acyl-ACP acyltransferase PlsX)
Glycerol-3-phosphate + fa3coa => CoA + 1-isopentadecanoyl-sn-glycerol 3-phosphate (rxn10208; conditional)
  requires: Glycerol-3-phosphate acyltransferase (EC 2.3.1.15) OR (Acyl-phosphate:glycerol-3-phosphate O-acyltransferase PlsY AND Phosphate:acyl-ACP acyltransferase PlsX)
Glycerol-3-phosphate + fa4coa => CoA + 1-anteisopentadecanoyl-sn-glycerol 3-phosphate (rxn10209; conditional)
  requires: Glycerol-3-phosphate acyltransferase (EC 2.3.1.15) OR (Acyl-phosphate:glycerol-3-phosphate O-acyltransferase PlsY AND Phosphate:acyl-ACP acyltransferase PlsX)
Glycerol-3-phosphate + fa6coa => CoA + 1-isohexadecanoyl-sn-glycerol 3-phosphate (rxn10210; conditional)
  requires: Glycerol-3-phosphate acyltransferase (EC 2.3.1.15) OR (Acyl-phosphate:glycerol-3-phosphate O-acyltransferase PlsY AND Phosphate:acyl-ACP acyltransferase PlsX)
Cytidine [outside] + Na+ [outside] <=> Cytidine [inside] + Na+ [inside] (rxn10857; conditional)
  requires: Probable pyrimidine nucleoside transport protein associated with pseudouridine catabolism
Thymidine [outside] + Na+ [outside] <=> Thymidine [inside] + Na+ [inside] (rxn10892; conditional)
  requires: Probable pyrimidine nucleoside transport protein associated with pseudouridine catabolism
Uridine [outside] + Na+ [outside] <=> Uridine [inside] + Na+ [inside] (rxn10895; conditional)
  requires: Probable pyrimidine nucleoside transport protein associated with pseudouridine catabolism